Curated chemical-gene interactions, Comparative Toxicogenomics Database
Organism: Homo sapiens

Effects on cell and tissue processes:
- the compound results in decreased cell population proliferation, in Caco-2 Cells (PMID 32179165)
- the compound results in decreased cell population proliferation, in HCT116 Cells (PMID 32179165)
- [the compound results in decreased cell population proliferation] which results in decreased G0 to G1 transition, in HCT116 Cells (PMID 32179165)
- [the compound results in decreased cell population proliferation] which results in increased mitotic S phase, in HCT116 Cells (PMID 32179165)

Compound: urolithin C (MeSH C588364)
